A biochemical reaction

Equation:
Paromamine + Oxygen <=> 6'-Dehydro-6'-oxoparomamine + Hydrogen peroxide

Compounds:
* Oxygen (C00007, O2)
* Hydrogen peroxide (C00027, H2O2)
* Paromamine (C01743, C12H25N3O7)
* 6'-Dehydro-6'-oxoparomamine (C17583, C12H23N3O7)

Substrate-product pairs:
* Paromamine / 6'-Dehydro-6'-oxoparomamine (RC00450)
* Oxygen / Hydrogen peroxide (RC02755)

Pathways:
* Neomycin, kanamycin and gentamicin biosynthesis (map00524)
* Biosynthesis of secondary metabolites (map01110)

Name of this reaction: paromamine:oxygen 6'-oxidoreductase
KEGG reaction R08896

Enzymes:
* paromamine 6'-oxidase (EC 1.1.3.43)

Orthologs:
* paromamine 6'-oxidase (btrQ, K13552)
* paromamine 6'-oxidase / 6'''-hydroxyneomycin C oxidase (neoG, neoQ, K20565)
* paromamine 6'-oxidase / 2'-deamino-2'-hydroxyparomamine 6'-oxidase (kanI, K20566)
* paromamine/lividamine 6'-oxidase (aprQ, K20577)

Cross-references:
* RHEA: 34038
